Retinal-IRBPs (cpd28093) in ModelSEED biochemistry

formula C20H28OR, charge 0; SMILES *~O=C/C=C(C)/C=C\C=C(C)\C=C\C1=C(C)CCCC1(C)C

Synonyms: an 11-cis-retinal-[interphotoreceptor retinoid-binding protein]

MetaCyc Retinal-IRBPs

Formed in:
- 11-cis-Retinal + IRBPs <=> Retinal-IRBPs (rxn23015)
Consumed in:
- Aporhodopsins + Retinal-IRBPs <=> H2O + IRBPs + Rhodopsins (rxn22989)